Syt1vesicle organization (rat)
GO-CAM causal activity model. Organism: Rattus norvegicus.

Activities:
1. protein serine/threonine kinase activity, enabled by Csnk1a1 [PMID 10747945]
   input: Sv2a [PMID 10747945]
   occurs in: synapse [PMID 10747945]
   part of: protein phosphorylation [PMID 10747945]
   directly positively regulates (+) step 4 (Sv2a protein binding) [PMID 10747945]
2. identical protein binding, enabled by Syt1 [pmid:24973220]
   part of: protein homooligomerization [pmid:24973220]
   is constitutively upstream of step 5 (Syt1 phosphatidylinositol-4,5-bisphosphate binding) [pmid:24973220]; step 3 (Syt1 calcium ion binding) [pmid:24973220]
3. calcium ion binding, enabled by Syt1 [PMID 22447935]
   directly negatively regulates (-) step 4 (Sv2a protein binding) [PMID  8910372]
   directly positively regulates (+) step 5 (Syt1 phosphatidylinositol-4,5-bisphosphate binding) [PMID 22447935]
4. protein binding, enabled by Sv2a [PMID 8910372]
   input: Syt1 [PMID 8910372]
   occurs in: synaptic vesicle [PMID 8910372]
5. phosphatidylinositol-4,5-bisphosphate binding, enabled by Syt1 [PMID 22447935]
   directly positively regulates (+) step 3 (Syt1 calcium ion binding) [PMID 22447935]

Gene products: Csnk1a1, Sv2a, Syt1